APLN
Organism: Homo sapiens
Protein name: Apelin

Receptors in cell-cell communication lists:
APLNR (Apelin receptor): listed by Baccin 2019 (via LIANA), CellChatDB (via LIANA), CellChatDB v2, CellPhoneDB (via LIANA), CellPhoneDB v5, CellTalkDB, ConnectomeDB2025, EMBRACE (via LIANA), Guide to Pharmacology (via LIANA), HPMR (via LIANA), ICELLNET v2, LIANA consensus, LRdb, NicheNet v1, NicheNet v2, OmniPath ligrecextra, Pavlicev 2017, Qiao 2014, Ramilowski 2015, connectomeDB2020, iTALK; APELIN signalling; secreted signaling; KEGG: hsa04371; Signaling by Apelin; ligand-receptor; GPCR; secreted ligand; literature supported; stimulation; PMID 10617103, 9792798, 12603839, 15341513, 10777510, 12939143, 11336787, 10802050, 38428423, 16189514
ADRA2A (Alpha-2A adrenergic receptor): listed by CellTalkDB, LIANA consensus, LRdb, NicheNet v1, OmniPath ligrecextra; predicted; PMID 32196115
GRM7 (Metabotropic glutamate receptor 7): listed by CellTalkDB, LIANA consensus, LRdb, NicheNet v1, NicheNet v2; predicted; PMID 32196115
MTNR1A (Melatonin receptor type 1A): listed by CellTalkDB, LIANA consensus, LRdb, NicheNet v1, OmniPath ligrecextra; predicted; PMID 32196115
ACKR3 (Atypical chemokine receptor 3): listed by NicheNet v1; predicted
ADORA1 (Adenosine receptor A1): listed by NicheNet v1; predicted
ADORA3 (Adenosine receptor A3): listed by NicheNet v1; predicted
ADRA2B (Alpha-2B adrenergic receptor): listed by NicheNet v1; predicted
ADRA2C (Alpha-2C adrenergic receptor): listed by NicheNet v1; predicted
AGTR2 (Type-2 angiotensin II receptor): listed by NicheNet v1; predicted
BDKRB1 (B1 bradykinin receptor): listed by NicheNet v1; predicted
BDKRB2 (B2 bradykinin receptor): listed by NicheNet v1; predicted
C3AR1 (C3a anaphylatoxin chemotactic receptor): listed by NicheNet v1; predicted
C5AR1 (C5a anaphylatoxin chemotactic receptor 1): listed by NicheNet v1; predicted
CASR (Extracellular calcium-sensing receptor): listed by NicheNet v1; predicted
CCR1 (C-C chemokine receptor type 1): listed by NicheNet v1; predicted
CCR10 (C-C chemokine receptor type 10): listed by NicheNet v1; predicted
CCR2 (C-C chemokine receptor type 2): listed by NicheNet v1; predicted
CCR3 (C-C chemokine receptor type 3): listed by NicheNet v1; predicted
CCR4 (C-C chemokine receptor type 4): listed by NicheNet v1; predicted
CCR5 (C-C chemokine receptor type 5): listed by NicheNet v1; predicted
CCR6 (C-C chemokine receptor type 6): listed by NicheNet v1; predicted
CCR7 (C-C chemokine receptor type 7): listed by NicheNet v1; predicted
CCR8 (C-C chemokine receptor type 8): listed by NicheNet v1; predicted
CCR9 (C-C chemokine receptor type 9): listed by NicheNet v1; predicted
CHRM2 (Muscarinic acetylcholine receptor M2): listed by NicheNet v1; predicted
CHRM4 (Muscarinic acetylcholine receptor M4): listed by NicheNet v1; predicted
CNR1 (Cannabinoid receptor 1): listed by NicheNet v1; predicted
CNR2 (Cannabinoid receptor 2): listed by NicheNet v1; predicted
CXCR1 (C-X-C chemokine receptor type 1): listed by NicheNet v1; predicted
CXCR2 (C-X-C chemokine receptor type 2): listed by NicheNet v1; predicted
CXCR3 (C-X-C chemokine receptor type 3): listed by NicheNet v1; predicted
CXCR4 (C-X-C chemokine receptor type 4): listed by NicheNet v1; predicted
CXCR5 (C-X-C chemokine receptor type 5): listed by NicheNet v1; predicted
CXCR6 (C-X-C chemokine receptor type 6): listed by NicheNet v1; predicted
DRD2 (Dopamine receptor D2): listed by NicheNet v1; predicted
DRD3 (Dopamine receptor D3): listed by NicheNet v1; predicted
DRD4 (Dopamine receptor D4): listed by NicheNet v1; predicted
FPR1 (N-formyl peptide receptor 1): listed by NicheNet v1; predicted
FPR2 (N-formyl peptide receptor 2): listed by NicheNet v1; predicted
GABBR1 (Gamma-aminobutyric acid type B receptor subunit 1): listed by NicheNet v1; predicted
GABBR2 (Gamma-aminobutyric acid type B receptor subunit 2): listed by NicheNet v1; predicted
GALR1 (Galanin receptor type 1): listed by NicheNet v1; predicted
GALR2 (Galanin receptor type 2): listed by NicheNet v1; predicted
GALR3 (Galanin receptor type 3): listed by NicheNet v1; predicted
GPER1 (G protein-coupled estrogen receptor 1): listed by NicheNet v1; predicted
GPR17 (Uracil nucleotide/cysteinyl leukotriene receptor): listed by NicheNet v1; predicted
GPR18 (N-arachidonyl glycine receptor): listed by NicheNet v1; predicted
GPR55 (G protein-coupled receptor 55): listed by NicheNet v1; predicted
GRM2 (Metabotropic glutamate receptor 2): listed by NicheNet v1; predicted
GRM3 (Metabotropic glutamate receptor 3): listed by NicheNet v1; predicted
GRM4 (Metabotropic glutamate receptor 4): listed by NicheNet v1; predicted
GRM6 (Metabotropic glutamate receptor 6): listed by NicheNet v1; predicted
GRM8 (Metabotropic glutamate receptor 8): listed by NicheNet v1; predicted
HCAR1 (Hydroxycarboxylic acid receptor 1): listed by NicheNet v1; predicted
HCAR2 (Hydroxycarboxylic acid receptor 2): listed by NicheNet v1; predicted
HCAR3 (Hydroxycarboxylic acid receptor 3): listed by NicheNet v1; predicted
HRH3 (Histamine H3 receptor): listed by NicheNet v1; predicted
HRH4 (Histamine H4 receptor): listed by NicheNet v1; predicted
HTR1A (5-hydroxytryptamine receptor 1A): listed by NicheNet v1; predicted
HTR1B (5-hydroxytryptamine receptor 1B): listed by NicheNet v1; predicted
HTR1D (5-hydroxytryptamine receptor 1D): listed by NicheNet v1; predicted
HTR1F (5-hydroxytryptamine receptor 1F): listed by NicheNet v1; predicted
HTR5A (5-hydroxytryptamine receptor 5A): listed by NicheNet v1; predicted
LPAR1 (Lysophosphatidic acid receptor 1): listed by NicheNet v1; predicted
LPAR2 (Lysophosphatidic acid receptor 2): listed by NicheNet v1; predicted
LPAR3 (Lysophosphatidic acid receptor 3): listed by NicheNet v1; predicted
LPAR5 (Lysophosphatidic acid receptor 5): listed by NicheNet v1; predicted
MCHR1 (Melanin-concentrating hormone receptor 1): listed by NicheNet v1; predicted
MTNR1B (Melatonin receptor type 1B): listed by NicheNet v1; predicted
NMUR1 (Neuromedin-U receptor 1): listed by NicheNet v1; predicted
NMUR2 (Neuromedin-U receptor 2): listed by NicheNet v1; predicted
NPBWR1 (Neuropeptides B/W receptor type 1): listed by NicheNet v1; predicted
NPY1R (Neuropeptide Y receptor type 1): listed by NicheNet v1; predicted
NPY2R (Neuropeptide Y receptor type 2): listed by NicheNet v1; predicted
NPY4R (Neuropeptide Y receptor type 4): listed by NicheNet v1; predicted
NPY5R (Neuropeptide Y receptor type 5): listed by NicheNet v1; predicted
OPRD1 (Delta-type opioid receptor): listed by NicheNet v1; predicted
OPRK1 (Kappa-type opioid receptor): listed by NicheNet v1; predicted
OPRL1 (Nociceptin receptor): listed by NicheNet v1; predicted
OPRM1 (Mu-type opioid receptor): listed by NicheNet v1; predicted
OXGR1 (2-oxoglutarate receptor 1): listed by NicheNet v1; predicted
P2RY12 (P2Y purinoceptor 12): listed by NicheNet v1; predicted
P2RY13 (P2Y purinoceptor 13): listed by NicheNet v1; predicted
P2RY14 (P2Y purinoceptor 14): listed by NicheNet v1; predicted
P2RY4 (P2Y purinoceptor 4): listed by NicheNet v1; predicted
PTGDR2 (Prostaglandin D2 receptor 2): listed by NicheNet v1; predicted
PTGER3 (Prostaglandin E2 receptor EP3 subtype): listed by NicheNet v1; predicted
RXFP3 (Relaxin-3 receptor 1): listed by NicheNet v1; predicted
RXFP4 (Relaxin-3 receptor 2): listed by NicheNet v1; predicted
S1PR1 (Sphingosine 1-phosphate receptor 1): listed by NicheNet v1; predicted
S1PR2 (Sphingosine 1-phosphate receptor 2): listed by NicheNet v1; predicted
S1PR3 (Sphingosine 1-phosphate receptor 3): listed by NicheNet v1; predicted
S1PR4 (Sphingosine 1-phosphate receptor 4): listed by NicheNet v1; predicted
S1PR5 (Sphingosine 1-phosphate receptor 5): listed by NicheNet v1; predicted
SSTR1 (Somatostatin receptor type 1): listed by NicheNet v1; predicted
SSTR2 (Somatostatin receptor type 2): listed by NicheNet v1; predicted
SSTR3 (Somatostatin receptor type 3): listed by NicheNet v1; predicted
SSTR4 (Somatostatin receptor type 4): listed by NicheNet v1; predicted
SSTR5 (Somatostatin receptor type 5): listed by NicheNet v1; predicted
SUCNR1 (Succinate receptor 1): listed by NicheNet v1; predicted
TAS2R1 (Taste receptor type 2 member 1): listed by NicheNet v1; predicted
TAS2R10 (Taste receptor type 2 member 10): listed by NicheNet v1; predicted
TAS2R13 (Taste receptor type 2 member 13): listed by NicheNet v1; predicted
TAS2R14 (Taste receptor type 2 member 14): listed by NicheNet v1; predicted
TAS2R16 (Taste receptor type 2 member 16): listed by NicheNet v1; predicted
TAS2R3 (Taste receptor type 2 member 3): listed by NicheNet v1; predicted
TAS2R31 (Taste receptor type 2 member 31): listed by NicheNet v1; predicted
TAS2R38 (Taste receptor type 2 member 38): listed by NicheNet v1; predicted
TAS2R39 (Taste receptor type 2 member 39): listed by NicheNet v1; predicted
TAS2R4 (Taste receptor type 2 member 4): listed by NicheNet v1; predicted
TAS2R40 (Taste receptor type 2 member 40): listed by NicheNet v1; predicted
TAS2R41 (Taste receptor type 2 member 41): listed by NicheNet v1; predicted
TAS2R46 (Taste receptor type 2 member 46): listed by NicheNet v1; predicted
TAS2R60 (Taste receptor type 2 member 60): listed by NicheNet v1; predicted
TAS2R7 (Taste receptor type 2 member 7): listed by NicheNet v1; predicted